PAK1 Molecular Pathway
Molecular Pathways: Targeting P21-activated Kinase 1 Signaling in Cancer: Opportunities, Challenges and Limitations. Jeyanthy Eswaran, et al. Clin Cancer Res. ;18(14):3743-3749. PMC3399091, F1

PAK1 Molecular Pathway. A, The molecular pathways influenced by PAK1. PAK1 is activated in response to extracellular stimuli and activated PAK1 in turn initiates cascades of pathways. PAK1 is established to impact the cytoskeleton remodeling and the cell survival and transformation pathways by phosphorylating various substrates and these substrates are shown. In the nucleus, PAK1 regulates cell cycle, chromatin and gene expression and the substrates involved in these pathways are also depicted. B, The current spectrum of various types of PAK1 inhibitors.

Automatic matches of the figure's words to Homo sapiens gene names (unchecked): PAK1, BAD, DLC1, STMN1, RAF1, PCBP1, FLNA, ARPC1B, CDK5
